Curated chemical-gene interactions, Comparative Toxicogenomics Database
Organism: Schistosoma mansoni

The compound results in decreased activity of protein:
- ACHE (PMID 4656609)

Compound: Trichlorfon (MeSH D014236)
